# S-Methyl-1-thio-D-glycerate
KEGG compound C03804

Properties
  Formula: C4H8O3S
  Exact mass: 136.0194
  Mol weight: 136.17

Reactions
  S-Methyl-3-phospho-1-thio-D-glycerate + H2O <=> S-Methyl-1-thio-D-glycerate + Orthophosphate (R04317, EC 3.1.3.14)

Cross-references
  PubChem: 6553
  ChEBI: 17163
  J-GLOBAL: J2.749.470F
